Ortholog: beta-1,6-glucan synthesis-associated protein KEG1
KEGG ortholog K21849
Symbol: KEG1

Functional classification:
  KEGG Orthology (KO) > Brite Hierarchies > Protein families: genetic information processing > Membrane trafficking
  Membrane trafficking > Endoplasmic reticulum (ER) - Golgi transport > Others > Others

Genes in model organisms:
  Saccharomyces cerevisiae (budding yeast): KEG1

References:
  Nakamata K et al. KEG1/YFR042w encodes a novel Kre6-binding endoplasmic reticulum membrane protein responsible for beta-1,6-glucan synthesis in Saccharomyces cerevisiae. J Biol Chem 282:34315-24 (2007) PMID:17893149
